IscR regulon
Magnetospirillum magnetotacticum MS-1, RegPrecise 3

Biological process: Iron-sulfur cluster biogenesis
Effector: Iron-sulfur cluster redox state
Regulator family: Rrf2
Regulator locus tag: Magn03007504
Regulog: IscR - Rhodospirillales
Regulator type: Transcription factor
Regulation mode: activator (repressor)
Size: 1 genes in 1 operons
Method: comparative genomics reconstruction; positions are relative to the first gene's start codon

Regulated operons:
- cysE. Site: AATCTTGACTGGCCTTGTCGGGCAT at -193 (score 7.2). Genes: cysE (Magn03007535): Serine acetyltransferase (EC 2.3.1.30).
